Glycogen biosynthesis in Methanocaldococcus jannaschii (strain ATCC 43067 / DSM 2661 / JAL-1 / JCM 10045 / NBRC 100440) (Methanococcus jannaschii)

Class: Glycan biosynthesis

Member: Probable glycogen synthase, gene glgA (MJ1606), UniProt Q59001, EC 2.4.1.21
  [(1->4)-alpha-D-glucosyl](n) + ADP-alpha-D-glucose = [(1->4)-alpha-D-glucosyl](n+1) + ADP + H(+) [RHEA:18189]
  Function: Synthesizes alpha-1,4-glucan chains using ADP-glucose.
